2,3,5-trichlorophenol
Homo sapiens, Comparative Toxicogenomics Database, MeSH C056693

Interactions in context:
- CYP2E1 protein results in increased oxidation of 2,3,5-trichlorophenol (PMID 7747284)
